Protein: TCEAL1 (transcription elongation factor A like 1)
Species: Homo sapiens
Database: PhosphoSitePlus regulatory sites
Protein type: Transcription initiation complex
UniProt: AAA60149

Modified sites with a known effect (2):
- S36 phosphorylation: PKSSPPRsSLRRSSP | domain BEX | process: transcription, altered | note: S36A/S37A mutation resulted in a substantial loss of LTR repression function suggesting that RSV LTR repression may be regulated by S36 and/or S37 phosphorylation. | PMID 7592688
- S37 phosphorylation: KSSPPRSsLRRSSPR | domain BEX | process: transcription, altered | note: S36A/S37A mutation resulted in a substantial loss of LTR repression function suggesting that RSV LTR repression may be regulated by S36 and/or S37 phosphorylation. | PMID 7592688
